MNXR143093: Xylobiose exchange

Reaction: Xylobiose [side 1] = Xylobiose [side 2]
Mass and charge balanced. Transport between compartments.
Compounds:
- Xylobiose (MNXM741545; biggM:xylb)

The same reaction in each source database:
- BiGG EX_xylb_e (Xylobiose exchange): Xylobiose [model boundary] = Xylobiose [extracellular]
